Pathway figure: Fragility of randomized trials supporting cancer drug approvals stratified by approval pathway and review designations
Paper: Fragility of randomized trials supporting cancer drug approvals stratified by approval pathway and review designations. Brooke E. Wilson, et al. Cancer Med. 2021 Aug;10(16):5405-5414. PMC8366090, F1

Caption: Schema for study inclusion. KM‐Kaplan‐Meier; PFS‐progression free survival; OS‐overall survival; RFS‐relapse free survival; DFS‐disease free survival; MFS‐metastasis free survival; TTP‐time to progression; ORR‐objective response rate; pCR‐pathological complete response
